Ubiquinone and other terpenoid-quinone biosynthesis in Corynebacterium striatum
Subsystem of iCstr1115FB23 (BioModels MODEL2304270002), a genome-scale metabolic model of Corynebacterium striatum. It holds 6 reactions and 6 genes.

reaction | equation | compartment | EC | gene rule | PMID
Isochorismate synthase | Chorismate <-> Isochorismate | default | 5.4.4.2 | I6I72_RS01040 [I6I72_01040] | -
2-succinyl-5-enolpyruvyl-6-hydroxy-3-cyclohexene-1-carboxylate synthase | 2-Oxoglutarate + H+ + Isochorismate -> 2-succinyl-5-enolpyruvyl-6-hydroxy-3-cyclohexene-1-carboxylate + CO2 | default | 2.2.1.9 | menD [I6I72_05105] | -
2-succinyl-6-hydroxy-2,4-cyclohexadiene 1-carboxylate synthase | 2-succinyl-5-enolpyruvyl-6-hydroxy-3-cyclohexene-1-carboxylate -> 2-Succinyl-6-hydroxy-2,4-cyclohexadiene-1-carboxylate + Pyruvate | default | 4.2.99.20 | menD [I6I72_05105] | -
O-succinylbenzoate-CoA synthase | 2-Succinyl-6-hydroxy-2,4-cyclohexadiene-1-carboxylate -> H2O + O-Succinylbenzoate | default | 4.2.1.113 | - | -
O-succinylbenzoate-CoA ligase | ATP + CoA + O-Succinylbenzoate -> AMP + Diphosphate + O-Succinylbenzoyl-CoA | default | 6.2.1.26 | I6I72_RS05120 [I6I72_05120] and menE [I6I72_05165] | -
Tyrosine transaminase | 2-Oxoglutarate + L-Tyrosine <-> 3-(4-Hydroxyphenyl)pyruvate + L-Glutamate | default | 2.6.1.1, 2.6.1.5, 2.6.1.57, 2.6.1.9 | I6I72_RS08750 [I6I72_08750] or pdxR [I6I72_04260] | -